MNXR105211: Vanillinproton symport transport

Reaction: PMF (MNXM01) [side 1] + vanillin (MNXM754) [side 1] = PMF (MNXM01) [side 2] + vanillin (MNXM754) [side 2]
Mass and charge balanced. Transport between compartments.
Compounds:
- PMF (MNXM01; mnx:PMF), H, charge 1, SMILES [H+]
- vanillin (MNXM754; chebi:18346), C8H8O3, charge 0, SMILES COC1=CC(C=O)=CC=C1O

The same reaction in each source database:
- BiGG VNLNpp (Vanillinproton symport transport): H+ [cytosol] + Vanillin [cytosol] = H+ [periplasm] + Vanillin [periplasm]
- ModelSEED rxn12819 (Vanillin/proton symport transport; VNLNpp): H+ [outside] + Vanillin [outside] = H+ [inside] + Vanillin [inside]
